Type: protein
Organism: Homo sapiens

Curated causal relations that act on it:
- ETS1 (Protein C-ets-1) increases the expression of [this protein] by transcriptional regulation (indirect).
  Evidence (PMID 12377757; Homo sapiens): We have determined that the [this protein] sequence -191 to -39 represents the core promoter and that transcription is driven largely by GATA-1 (-176) and c-Ets-1 (-45) sites within this segment.
- FLI1 (Friend leukemia integration 1 transcription factor) increases the expression of [this protein] by transcriptional regulation (indirect).
  Evidence (PMID 12359731; Homo sapiens, megakaryocyte cell line): Deletion analyses and site-directed mutagenesis identified Sp1(227), GATA(177), and Ets(48) sites as essential for GPVI expression. We show that transcription factors GATA-1, Fli-1, and Sp1 can bind to and activate this promoter.
- GATA1 (Erythroid transcription factor) increases the expression of [this protein] by transcriptional regulation (indirect).
  Evidence (PMID 12359731; Homo sapiens): Deletion analyses and site-directed mutagenesis identified Sp1(227), GATA(177), and Ets(48) sites as essential for GPVI expression. We show that transcription factors GATA-1, Fli-1, and Sp1 can bind to and activate this promoter.
  Evidence (PMID 12377757; Homo sapiens): We have determined that the [this protein] sequence -191 to -39 represents the core promoter and that transcription is driven largely by GATA-1 (-176) and c-Ets-1 (-45) sites within this segment.
- SP1 (Transcription factor Sp1) increases the expression of [this protein] by transcriptional regulation (indirect).
  Evidence (PMID 12359731; Homo sapiens, megakaryocyte cell line): Deletion analyses and site-directed mutagenesis identified Sp1(227), GATA(177), and Ets(48) sites as essential for GPVI expression. We show that transcription factors GATA-1, Fli-1, and Sp1 can bind to and activate this promoter.

Regulated entity: GP6
Identifier: Q9HCN6
Protein name: Platelet glycoprotein VI